MNXR109417: cis-2,3-dihydro-2,3-dihydroxy-4'-chlorobiphenyl:NAD+ oxidoreductase

Reaction: NADH + H(+) + 4'-chlorobiphenyl-2,3-diol = (1S,2R)-3-(4-chlorophenyl)cyclohexa-3,5-diene-1,2-diol + NAD(+)
Mass and charge balanced.
EC numbers: 1.3.1.56 (cis-2,3-dihydrobiphenyl-2,3-diol dehydrogenase)

The same reaction in each source database:
- KEGG R05241 (cis-2,3-dihydro-2,3-dihydroxy-4'-chlorobiphenyl:NAD+ oxidoreductase): cis-2,3-Dihydro-2,3-dihydroxy-4'-chlorobiphenyl + NAD+ <=> 2,3-Dihydroxy-4'-chlorobiphenyl + NADH + H+
- ModelSEED rxn03556 (cis-2,3-dihydro-2,3-dihydroxy-4'-chlorobiphenyl:NAD+ oxidoreductase; R05241): NAD + cis-2,3-Dihydro-2,3-dihydroxy-4'-chlorobiphenyl = NADH + H+ + 2,3-Dihydroxy-4'-chlorobiphenyl
